Candidate Homo sapiens genes, from OCR of the figure and alias matching: TNF, HLA-DRB1, STAT3, IL21, LIF, OSM, IL27, IL2, SOCS1, STAT4, EPO, HIF1A, EGFR, TRAC, STAT6, COPD

Caption: Activation of the JAK/STAT signaling pathway and involved diseases.
Paper: Perspectives of herbs and their natural compounds, and herb formulas on treating diverse diseases through regulating complicated JAK/STAT signaling. Jian-Yu Chen, et al. Front Pharmacol. 2022;13:993862. PMC9619051, F1
Pathway figure: Perspectives of herbs and their natural compounds, and herb formulas on treating diverse diseases through regulating complicated JAK/STAT signaling
